Reaction: L-isoleucine (MNXM728337) + 2 L-tryptophan (MNXM741553) = Trp-Ile-Trp (MNXM744939) + 2 H2O (WATER)
Mass and charge balanced.
Compounds:
- L-isoleucine (MNXM728337; chebi:58045), C6H13NO2, charge 0, SMILES CC[C@H](C)[C@H]([NH3+])C(=O)[O-]
- L-tryptophan (MNXM741553; chebi:57912), C11H12N2O2, charge 0, SMILES [NH3+][C@@H](CC1=CNC2=C1C=CC=C2)C(=O)[O-]
- Trp-Ile-Trp (MNXM744939; chebi:164730), C28H33N5O4, charge 0, SMILES CC[C@H](C)[C@H](NC(=O)[C@@H](N)CC1=CNC2=C1C=CC=C2)C(=O)N[C@@H](CC1=CNC2=C1C=CC=C2)C(=O)O
- H2O (WATER; mnx:WATER), H2O, charge 0, SMILES [H]O[H]

The same reaction in each source database:
- BiGG: L-Isoleucine + 2 L-Tryptophan = 2 H2O H2O + Tryptophanyl-Isoleucyl-Tryptophan

Names: Metabolism (Formation/Degradation) of TrpIleTrp

Source identifiers: BiGG TRPILETRPr
MetaNetX MNXR163073
